EC 3.6.1.7: acylphosphatase (BRENDA) (part 1 of 4)
Reaction: an acylphosphate + H2O = a carboxylate + phosphate
Class: Hydrolases > Acting on acid anhydrides > In phosphorus-containing anhydrides
Synonyms: More, acyl phosphatase, acetylphosphatase, acetyl phosphatase, 1,3-diphosphoglycerate phosphatase, acetic phosphatase, acyl phosphate phosphohydrolase, carbamyl phosphate phosphatase, carbamoylphosphate phosphatase, acylphosphate phosphomonohydrolase, Ho 1-3, GP 1-3, GP1, GP2, GP3, Ho1, Ho2, Ho3, Ch1, Ch2, T1, ACP, phosphatase, acyl, Acylphosphatase, erythrocyte isozyme, Acylphosphatase, erythrocyte/testis isozyme, Acylphosphate phosphohydrolase, Isozyme CH1, Isozyme CH2, Isozyme TU1, AcPDRo2, Sso AcP, human common-type acylphosphatase, PhAcP, native acylphosphatase, TT0497, Acyp, SSO0887, ACYP2, muscle-type acylphosphatase 2
BRENDA pathways: acetate fermentation; degradation of aromatic, nitrogen containing compounds
KEGG pathways: Aminobenzoate degradation; Microbial metabolism in diverse environments; Pyruvate metabolism

Saudek, V.; Williams, R.J.P. Secondary structure of acylphosphatase from rabbit skeletal muscle. A nuclear magnetic resonance study [published erratum appears in J Mol Biol 1988 Oct 5;203(3):835] (1988), J. Mol. Biol., 199, 233-237.
Organisms: Oryctolagus cuniculus
Natural substrates and products: enzyme thought to participate in the regulation of glycolytic pathways and the synthesis of pyrimidine
Substrates and products: acylphosphate + H2O -> carboxylate + phosphate (specifically catalyzes the hydrolysis of the carboxyl-phosphate bond of various acylphosphates)
Source tissue: muscle (skeletal muscle)
Subunits: monomer

Fujita, H.; Mizuno, Y.; Shiokawa, H. Purification and properties of porcine testis acylphosphatase (1987), J. Biochem., 102, 1405-1414.
Organisms: Equus caballus, Gallus gallus, Sus scrofa
Protein: two different isozymes in testis and skeletal muscle [Sus scrofa]
Natural substrates and products: 1,3-diphosphoglycerate + H2O -> 3-phosphoglycerate + phosphate [Gallus gallus]; 1,3-diphosphoglycerate + H2O -> 3-phosphoglycerate + phosphate (possible physiological substrate) [Sus scrofa, Equus caballus]; carbamoyl phosphate + H2O -> carbamate + phosphate (possible physiological substrate) [Sus scrofa, Equus caballus]
Substrates and products: 1,3-diphosphoglycerate + H2O -> 3-phosphoglycerate + phosphate [Sus scrofa, Equus caballus]; acylphosphate + H2O -> carboxylate + phosphate (specifically catalyzes the hydrolysis of the carboxyl-phosphate bond of various acylphosphates) [Gallus gallus, Sus scrofa, Equus caballus]; benzoyl phosphate + H2O -> benzoate + phosphate [Gallus gallus, Sus scrofa, Equus caballus]; carbamoyl phosphate + H2O -> carbamate + phosphate [Sus scrofa, Equus caballus]
KM: 0.16 mM for benzoyl phosphate [Sus scrofa]
Specific activity: 7200 µmol/min/mg (skeletal muscle, substrate benzoyl phosphate, 25°C) [Sus scrofa]; 10800 µmol/min/mg (testis, substrate benzoyl phosphate, 25°C) [Sus scrofa]
Source tissue: muscle (skeletal muscle) [Gallus gallus, Sus scrofa, Equus caballus]; testis [Sus scrofa, Equus caballus]
Post-translational modification: no modification [Gallus gallus]; no modification (amount of sugar is insignificant) [Sus scrofa]
Subunits: dimer [Gallus gallus, Equus caballus]; dimer (2 * 11000, skeletal muscle, SDS-PAGE) [Sus scrofa]; monomer [Gallus gallus, Equus caballus]; monomer (1 * 11000, testis, SDS-PAGE) [Sus scrofa]
Molecular weight: 10600 Da (sedimentation equilibrium) [Sus scrofa]; 11000 Da (PAGE and SDS-PAGE) [Sus scrofa]; 11120 Da (muscle, calculated from amino acid composition) [Sus scrofa]
pH optimum: pI testis enzyme: 8.3, pI muscle enzyme: 10.6 [Sus scrofa]; 5 [Gallus gallus, Sus scrofa]; 5.3 (assay at) [Gallus gallus, Sus scrofa, Equus caballus]
Temperature optimum: 25 °C (assay at) [Gallus gallus, Sus scrofa, Equus caballus]
Storage: -20°C, long-time stable [Sus scrofa]
Purification: testis and skeletal muscle [Sus scrofa]
Names used: Ch1 (multiple forms of chicken acylphosphatase, 2 isozymes: Ch1 and Ch2 differ in molecular weight, amino acid composition and kinetic parameters) [Gallus gallus]; Ch2 (multiple forms of chicken acylphosphatase, 2 isozymes: Ch1 and Ch2 differ in molecular weight, amino acid composition and kinetic parameters) [Gallus gallus]

Ohba, Y.; Minowa, O.; Mizuno, Y.; Shiokawa, H. The primary structure of chicken muscle acylphosphatase isozyme Ch2 (1987), J. Biochem., 102, 1221-1229.
Organisms: Gallus gallus
Protein: two different isozymes: Ch1 and Ch2
Substrates and products: acylphosphate + H2O -> carboxylate + phosphate (specifically catalyzes the hydrolysis of the carboxyl-phosphate bond of various acylphosphates)
Source tissue: brain (common-type enzyme); erythrocyte (common type enzyme); heart (common-type enzyme); kidney (common-type enzyme); liver (common-type enzyme); muscle (skeletal muscle); muscle (muscle-type and common-type enzyme); spleen (common-type enzyme)
Molecular weight: 11060 Da (Ch2, calculated from amino acid sequence); 12000 Da (Ch2, sedimentation equilibrium)
Purification: two isozymes: Ch1 and Ch2
Names used: Ch1 (multiple forms of chicken acylphosphatase, 2 isozymes: Ch1 and Ch2 differ in molecular weight, amino acid composition and kinetic parameters); Ch2 (multiple forms of chicken acylphosphatase, 2 isozymes: Ch1 and Ch2 differ in molecular weight, amino acid composition and kinetic parameters); each individual of mammals and aves contains two types of acylphosphatase: 1. the muscle-type enzyme, which is localized mainly in skeletal muscle, 2. the common-type enzyme, which is widely distributed in the body, i.e., in skeletal muscle, erythrocyte, brain, heart, liver, kidney, and spleen

Minowa, O.; Ohba, Y.; Mizuno, Y.; Shiokawa, H. The primary structure of chicken muscle acylphosphatase isozyme Ch1 (1987), J. Biochem., 102, 1213-1220.
Organisms: Gallus gallus
Protein: two different isozymes: Ch1 and Ch2
Substrates and products: acylphosphate + H2O -> carboxylate + phosphate (specifically catalyzes the hydrolysis of the carboxyl-phosphate bond of various acylphosphates); benzoyl phosphate + H2O -> benzoate + phosphate
Specific activity: 6000 µmol/min/mg (Ch1, substrate benzoyl phosphate, 25°C)
Source tissue: muscle (skeletal muscle)
Molecular weight: 11320 Da (Ch1, calculated from amino acid sequence)
Temperature optimum: 25 °C (assay at)
Purification: from breast and leg muscles; two isozymes: Ch1 and Ch2
Names used: Ch1 (multiple forms of chicken acylphosphatase, 2 isozymes: Ch1 and Ch2 differ in molecular weight, amino acid composition and kinetic parameters); Ch2 (multiple forms of chicken acylphosphatase, 2 isozymes: Ch1 and Ch2 differ in molecular weight, amino acid composition and kinetic parameters)

Liguri, G.; Camici, G.; Manao, G.; Cappugi, G.; Nassi, P.; Modesti, A.; Ramponi, G. A new acylphosphatase isoenzyme from human erythrocytes: purification, characterization, and primary structure (1986), Biochemistry, 25, 8089-8094.
Organisms: Homo sapiens
Protein: human; two different isoenzymes: skeletal muscle and erythrocyte enzyme
Substrates and products: 1,3-diphosphoglycerate + H2O -> 3-phosphoglycerate + phosphate; acetyl phosphate + H2O -> acetate + phosphate; acylphosphate + H2O -> carboxylate + phosphate (erythrocyte isoenzyme shows hydrolytic activity on acyl phosphates with higher affinity than the muscle enzyme); acylphosphate + H2O -> carboxylate + phosphate (specifically catalyzes the hydrolysis of the carboxyl-phosphate bond of various acylphosphates); benzoyl phosphate + H2O -> benzoate + phosphate; carbamoyl phosphate + H2O -> carbamate + phosphate; substrate specificity; specifically catalyzes the hydrolysis of the carboxyl-phosphate bond of various acylphosphates; specific phosphomonohydrolase activity; p-nitrobenzoyl phosphate + H2O -> p-nitrobenzoate + phosphate
Inhibitors (-): 2,3-diphosphoglycerate (competitive inhibition, Ki erythrocyte enzyme: 0.41 mM, Ki skeletal muscle enzyme: 3.74 mM); Cl- (competitive inhibition, Ki erythrocyte enzyme: 51.70 mM, Ki skeletal muscle enzyme: 42.10 mM); phosphate (competitive inhibition, Ki erythrocyte enzyme: 0.30 mM, Ki skeletal muscle enzyme: 2.72 mM); phosphoenolpyruvate (competitive inhibition, Ki erythrocyte enzyme: 0.38 mM, Ki skeletal muscle enzyme: 2.23 mM)
KM: kinetic characterization, kinetic data; 0.15 mM for benzoyl phosphate (erythrocyte enzyme); 0.55 mM for 1,3-diphosphoglycerate (erythrocyte enzyme); 0.62 mM for 1,3-diphosphoglycerate (skeletal muscle enzyme); 0.81 mM for benzoyl phosphate (skeletal muscle enzyme); 2.9 mM for acetyl phosphate (erythrocyte enzyme); 4.2 mM for Carbamoyl phosphate (skeletal muscle enzyme); 5.42 mM for Carbamoyl phosphate (erythrocyte enzyme); 6.2 mM for acetyl phosphate (skeletal muscle enzyme)
Specific activity: 7500 µmol/min/mg (erythrocyte isoenzyme, substrate benzoyl phosphate, 25°C)
Source tissue: erythrocyte (erythrocyte isoenzyme); muscle (skeletal muscle)
Molecular weight: 11170 Da (erythrocyte enzyme, calculated from amino acid sequence)
pH optimum: 5.3 (assay at); 5.3 (skeletal muscle enzyme); 5.5 (erythrocyte enzyme)
Temperature optimum: 25 °C (assay at)
Thermal stability: 37 °C (90% loss of activity after 10 min at, pH range 5.3-7.4)
Purification: erythrocyte isoenzyme

Ohba, Y.; Mizuno, Y.; Takasawa, T.; Shiokawa, H. Two isozymes of chicken muscle acylphosphatase: purification and properties (1985), J. Biochem., 98, 909-919.
Organisms: Equus caballus, Oryctolagus cuniculus, Sus scrofa, Gallus gallus
Protein: Ch1 and Ch2 are genetically specified isozymes; two different isozymes: Ch1 and Ch2 [Gallus gallus]
Substrates and products: 1,3-diphosphoglycerate + H2O -> 3-phosphoglycerate + phosphate [Gallus gallus, Sus scrofa, Oryctolagus cuniculus, Equus caballus]; acylphosphate + H2O -> carboxylate + phosphate (specifically catalyzes the hydrolysis of the carboxyl-phosphate bond of various acylphosphates) [Gallus gallus, Sus scrofa, Oryctolagus cuniculus, Equus caballus]; benzoyl phosphate + H2O -> benzoate + phosphate [Gallus gallus, Sus scrofa, Oryctolagus cuniculus, Equus caballus]
KM: kinetic data [Gallus gallus, Sus scrofa, Oryctolagus cuniculus, Equus caballus]; 0.17 mM for benzoyl phosphate (Ch2) [Gallus gallus]; 0.39 mM for benzoyl phosphate (Ch1 monomer) [Gallus gallus]; 0.48 mM for benzoyl phosphate (Ch1 dimer) [Gallus gallus]
Specific activity: 5960 µmol/min/mg (Ch1) [Gallus gallus]; 8500 µmol/min/mg (Ch2) [Gallus gallus]
Source tissue: muscle (skeletal muscle) [Gallus gallus, Sus scrofa, Oryctolagus cuniculus, Equus caballus]; muscle (muscle-type and common-type enzyme) [Gallus gallus]
Post-translational modification: no modification [Sus scrofa]; no modification (Ch1 and Ch2: no sugar, no hexose, no hexosamine) [Gallus gallus]
Subunits: dimer [Sus scrofa, Equus caballus]; dimer (Ch1, 2 * 9400, SDS-PAGE) [Gallus gallus]; monomer [Sus scrofa, Oryctolagus cuniculus, Equus caballus]; monomer (Ch2, 1 * 11400, SDS-PAGE) [Gallus gallus]; monomer (Ch1, 1 * 9400, SDS-PAGE) [Gallus gallus]
Molecular weight: 9400 Da (Ch1, 1 * 9400, SDS-PAGE) [Gallus gallus]; 9400 Da (Ch1, 2 * 9400, SDS-PAGE) [Gallus gallus]; 11060 Da (calculated from amino acid sequence) [Equus caballus]; 11400 Da (Ch2, 1 * 11400, SDS-PAGE) [Gallus gallus]; 11900 Da (Ch1, sedimentation equilibrium) [Gallus gallus]; 12000 Da (Ch2, sedimentation equilibrium) [Gallus gallus]
pH optimum: 5 [Sus scrofa]; 5 (dimer of Ch1, and Ch2) [Gallus gallus]; 5.3 (assay at) [Gallus gallus, Sus scrofa, Oryctolagus cuniculus, Equus caballus]; 5.3 (monomer of Ch1) [Gallus gallus]
Temperature optimum: 25 °C (assay at) [Gallus gallus, Sus scrofa, Oryctolagus cuniculus, Equus caballus]
Stability: enzyme is very stable [Gallus gallus, Sus scrofa, Oryctolagus cuniculus, Equus caballus]
Storage: 4°C, Ch1 crystalline enzyme suspension, long-time stable [Gallus gallus]; 4°C, Ch2, 70% ammonium sulfate, long-time stable [Gallus gallus]
Crystal structure: Ch1 [Gallus gallus]
Purification: two isozymes: Ch1 and Ch2 [Gallus gallus]
Names used: Ch1 (Ch1 and Ch2 are different genetically specified isozymes) [Gallus gallus]; Ch1 (multiple forms of chicken acylphosphatase, 2 isozymes: Ch1 and Ch2 differ in molecular weight, amino acid composition and kinetic parameters) [Gallus gallus]; Ch2 (Ch1 and Ch2 are different genetically specified isozymes) [Gallus gallus]; Ch2 (multiple forms of chicken acylphosphatase, 2 isozymes: Ch1 and Ch2 differ in molecular weight, amino acid composition and kinetic parameters) [Gallus gallus]

Mizuno, Y.; Takasawa, T.; Shiokawa, H. Crystallization and properties of acylphosphatase from porcine skeletal muscle (1984), J. Biochem., 96, 313-320.
Organisms: Sus scrofa
Substrates and products: acylphosphate + H2O -> carboxylate + phosphate (specifically catalyzes the hydrolysis of the carboxyl-phosphate bond of various acylphosphates); benzoyl phosphate + H2O -> benzoate + phosphate
Activators (+): bovine serum albumin (activation)
Specific activity: 7160 µmol/min/mg (skeletal muscle, substrate benzoyl phosphate, 25°C); 7200 µmol/min/mg
Source tissue: muscle (skeletal muscle)
Post-translational modification: no modification (less than 0.2 mol glucose equivalent per mol enzyme, no hexosamine); no modification (amount of sugar is insignificant)
Subunits: monomer (skeletal muscle, 1 * 9000, SDS-PAGE)
Molecular weight: 9000 Da (skeletal muscle, 1 * 9000, SDS-PAGE); 11100 Da (skeletal muscle, sedimentation equilibrium)
pH optimum: 5.3 (assay at)
Temperature optimum: 25 °C (assay at)
Stability: enzyme is very stable
Storage: -20°C, long-time stable
Crystal structure: skeletal muscle enzyme

Liguri, G.; Nassi, P.; Camici, G.; Manao, G.; Cappugi, G.; Stefani, M.; Berti, A.; Ramponi, G. Studies on synthesis and degradation rates and some molecular properties of guinea-pig muscle acylphosphatase (1984), Biochem. J., 217, 499-505.
Organisms: Cavia porcellus, Equus caballus, Meleagris gallopavo
Protein: guinea pig; three molecular forms: GP1, GP2 and GP3 [Cavia porcellus]; turkey [Meleagris gallopavo]
Natural substrates and products: acylphosphatase seems to have a regulatory function, controlling the concentrations of highly reactive compounds such as acyl phosphates [Meleagris gallopavo, Cavia porcellus, Equus caballus]
Substrates and products: acetyl phosphate + H2O -> acetate + phosphate [Cavia porcellus, Equus caballus]; acylphosphate + H2O -> carboxylate + phosphate (specifically catalyzes the hydrolysis of the carboxyl-phosphate bond of various acylphosphates) [Meleagris gallopavo, Cavia porcellus, Equus caballus]; benzoyl phosphate + H2O -> benzoate + phosphate [Meleagris gallopavo, Cavia porcellus, Equus caballus]
Inhibitors (-): Cl- (competitive inhibition; GP1, Ki: 29.1 mM) [Cavia porcellus]; Cl- (competitive inhibition; Ho1, Ki: 40.0 mM) [Equus caballus]; Cl- (competitive inhibition; T1, Ki: 40.0 mM) [Meleagris gallopavo]; phosphate (competitive inhibition; GP1, Ki: 1.73 mM) [Cavia porcellus]; phosphate (competitive inhibition; Ho1, Ki: 1.7 mM) [Equus caballus]; phosphate (competitive inhibition; T1, Ki: 2.8 mM) [Meleagris gallopavo]
KM: kinetic data [Meleagris gallopavo, Cavia porcellus, Equus caballus]; 0.57 mM for benzoyl phosphate (GP1) [Cavia porcellus]; 1 mM for benzoyl phosphate (T1) [Meleagris gallopavo]; 1.08 mM for acetyl phosphate (GP1) [Cavia porcellus]; 2 mM for benzoyl phosphate (Ho1) [Equus caballus]
Specific activity: 3300 µmol/min/mg (GP2) [Cavia porcellus]; 3500 µmol/min/mg [Equus caballus]; 3500 µmol/min/mg (GP3) [Cavia porcellus]; 3500 µmol/min/mg (T1) [Meleagris gallopavo]; 3600 µmol/min/mg (GP1) [Cavia porcellus]; 3800 µmol/min/mg (Ho1) [Equus caballus]
Localisation: cytoplasm [Meleagris gallopavo, Equus caballus]; cytoplasm (in proximity to sarcoplasmic reticulum) [Cavia porcellus]
Source tissue: muscle (skeletal muscle) [Meleagris gallopavo, Cavia porcellus, Equus caballus]
Molecular weight: 11370 Da (muscle, calculated from amino acid sequence) [Equus caballus]; 12000 Da (GP1, SDS-PAGE) [Cavia porcellus]; 12600 Da (Ho1, SDS-PAGE) [Equus caballus]; 13400 Da (T1, SDS-PAGE) [Meleagris gallopavo]; 24000 Da (GP3, SDS-PAGE) [Cavia porcellus]
pH optimum: 5.1 (GP1) [Cavia porcellus]; 5.3 (assay at) [Meleagris gallopavo, Cavia porcellus, Equus caballus]; 5.3 (Ho1) [Equus caballus]; 5.3 (T1) [Meleagris gallopavo]
Temperature optimum: 25 °C (assay at) [Meleagris gallopavo, Cavia porcellus, Equus caballus]
Names used: GP 1-3 (multiple forms of guinea pig acylphosphatase) [Cavia porcellus]; GP1 (multiple forms of guinea pig acylphosphatase, major form) [Cavia porcellus]; GP2 (multiple forms of guinea pig acylphosphatase) [Cavia porcellus]; GP3 (multiple forms of guinea pig acylphosphatase) [Cavia porcellus]; Ho1 (multiple forms of horse acylphosphatase) [Equus caballus]; T1 (multiple forms of turkey acylphosphatase) [Meleagris gallopavo]

Manao, G.; Camici, G.; Stefani, M.; Berti, A.; Cappugi, G.; Liguri, G.; Nassi, P.; Ramponi, G. Affinity chromatographic purification of horse muscle acylphosphatase: evidence of the existence of multiple molecular forms (1983), Arch. Biochem. Biophys., 226, 414-424.
Organisms: Equus caballus
Protein: multiple molecular forms: Ho1, Ho2 and Ho3
Reaction and mechanism: an acylphosphate + H2O = a carboxylate + phosphate (thermodynamic data)
Substrates and products: acylphosphate + H2O -> carboxylate + phosphate (specifically catalyzes the hydrolysis of the carboxyl-phosphate bond of various acylphosphates); benzoyl phosphate + H2O -> benzoate + phosphate
Inhibitors (-): Cl- (competitive inhibition; Ho1, Ki: 40.0 mM; Ho2, Ki: 50.0 mM; Ho3, Ki: 40.0 mM); phosphate (competitive inhibition; Ho1, Ki: 1.7 mM; Ho2, Ki: 2.3 mM; Ho3, Ki: 1.6 mM)
KM: kinetic data; kinetic parameters of Ho1 and Ho3 are quite similar; 1.1 mM for benzoyl phosphate (Ho3); 2 mM for benzoyl phosphate (Ho1); 2.1 mM for benzoyl phosphate (Ho2)
Specific activity: 3000 µmol/min/mg (Ho2); 3500 µmol/min/mg (Ho3); 3900 µmol/min/mg (Ho1)
Source tissue: muscle
Subunits: dimer (Ho3, 2 * 12000, S-S dimer, SDS-PAGE with 2-mercaptoethanol); monomer (Ho1, 1 * 12600, SDS-PAGE); monomer (Ho2, 1 * 12100, SDS-PAGE)
Molecular weight: 12000 Da (Ho3, 2 * 12000, S-S dimer, SDS-PAGE with 2-mercaptoethanol); 12100 Da (Ho2, SDS-PAGE); 12600 Da (Ho1, SDS-PAGE); 24200 Da (Ho3, SDS-PAGE)
pH optimum: 5.3 (assay at); 5.3 (Ho1, Ho2 and Ho3)
Temperature optimum: 25 °C (assay at)
Purification: multiple molecular forms: Ho1, Ho2 and Ho3
Names used: Ho 1-3 (multiple forms of horse acylphosphatase); Ho1 (multiple forms of horse acylphosphatase); Ho2 (multiple forms of horse acylphosphatase); Ho3 (multiple forms of horse acylphosphatase)

Stefani, M.; Liguri, G.; Berti, A.; Nassi, P.; Ramponi, G. Hydrolysis by horse muscle acylphosphatase of (Ca2+ + Mg2+)-ATPase phosphorylated intermediate (1981), Arch. Biochem. Biophys., 208, 37-41.
Organisms: Equus caballus
Natural substrates and products: possible regulatory role of the enzyme in ion transport systems, proceeding via the formation of a phosphorylated protein intermediate with an acylphosphate bond; hydrolytic activity by this enzyme on the phosphorylated intermediate is possible involved in Ca2+ transport in sarcoplasmic reticulum; possible regulatory role of this enzyme in vivo on the calcium transport process by sarcoplasmic reticulum
Substrates and products: (Ca2+-Mg2+)-ATPase phosphorylated intermediate + H2O -> ? (acylphosphate bond in phosphorylated intermediate); acylphosphate + H2O -> carboxylate + phosphate (specifically catalyzes the hydrolysis of the carboxyl-phosphate bond of various acylphosphates); benzoyl phosphate + H2O -> benzoate + phosphate; specifically catalyzes the hydrolysis of the carboxyl-phosphate bond of various acylphosphates; phosphorylated intermediates of (Ca2+ + Mg2+)-ATPase and phosphorylated peptides obtained by pepsin digestion of labeled phosphorylated microsomes are completely hydrolyzed by acylphosphatase
Localisation: sarcoplasmic reticulum
Source tissue: muscle

Ramponi, G. 1,3-Diphosphoglycerate phosphatase (1975), Methods Enzymol., 42C, 409-426.
Organisms: Bos taurus, Equus caballus, Gallus gallus, Oryctolagus cuniculus, Saccharomyces cerevisiae, Sus scrofa, Homo sapiens
Protein: bovine [Bos taurus]; human [Homo sapiens]
Natural substrates and products: 1,3-diphosphoglycerate + H2O -> 3-phosphoglycerate + phosphate (possible role in preventing the intracellular accumulation of 1,3-diphosphoglycerate by catalyzing the hydrolysis of this substrate to 3-phosphoglycerate) [Gallus gallus, Homo sapiens, Sus scrofa, Saccharomyces cerevisiae, Bos taurus, Oryctolagus cuniculus, Equus caballus]; 1,3-diphosphoglycerate + H2O -> 3-phosphoglycerate + phosphate (1,3-diphosphoglycerate can acylate histones, particularly the lysine-rich ones, 1,3-diphosphoglycerate phosphatase can prevent this acylation) [Gallus gallus, Homo sapiens, Sus scrofa, Saccharomyces cerevisiae, Bos taurus, Oryctolagus cuniculus, Equus caballus]; possible role in preventing the intracellular accumulation of 1,3-diphosphoglycerate by catalyzing the hydrolysis of this substrate to 3-phosphoglycerate [Gallus gallus, Homo sapiens, Sus scrofa, Saccharomyces cerevisiae, Bos taurus, Oryctolagus cuniculus, Equus caballus]; enzyme could control acylation and carbamylation of proteins by regulation the levels of reactive acyl and carbamoyl phosphates [Equus caballus]; possible physiological role for acylphosphatase activity may be regulation of metabolic pathways involving 1,3-diphosphoglycerate and carbamoyl phosphate, e.g. glycolytic pathway and pyrimidine biosynthesis, by its ability to hydrolyze these substrates [Equus caballus]
Substrates and products: 1,3-diphosphoglycerate + H2O -> 3-phosphoglycerate + phosphate [Gallus gallus, Homo sapiens, Sus scrofa, Saccharomyces cerevisiae, Bos taurus, Oryctolagus cuniculus, Equus caballus]; acetyl phosphate + H2O -> acetate + phosphate [Gallus gallus, Homo sapiens, Sus scrofa, Bos taurus, Oryctolagus cuniculus, Equus caballus]; acylphosphate + H2O -> carboxylate + phosphate (specifically catalyzes the hydrolysis of the carboxyl-phosphate bond of various acylphosphates) [Gallus gallus, Homo sapiens, Sus scrofa, Saccharomyces cerevisiae, Bos taurus, Oryctolagus cuniculus, Equus caballus]; ATP + H2O -> ? (muscle enzyme, very low activity) [Equus caballus]; benzoyl phosphate + H2O -> benzoate + phosphate [Gallus gallus, Homo sapiens, Sus scrofa, Bos taurus, Oryctolagus cuniculus, Equus caballus]; carbamoyl phosphate + H2O -> carbamate + phosphate [Sus scrofa, Bos taurus, Equus caballus]; carbamoyl phosphate + H2O -> carbamate + phosphate (erythrocyte enzyme: not a substrate) [Homo sapiens]; diphosphate + H2O -> 2 phosphate (muscle enzyme, very low activity) [Equus caballus]; diphosphate + H2O -> 2 phosphate (erythrocyte enzyme, inorganic diphosphate: not a substrate) [Homo sapiens]; substrate specificity [Gallus gallus, Homo sapiens, Sus scrofa, Bos taurus, Oryctolagus cuniculus, Equus caballus]; specifically catalyzes the hydrolysis of the carboxyl-phosphate bond of various acylphosphates [Gallus gallus, Homo sapiens, Sus scrofa, Saccharomyces cerevisiae, Bos taurus, Oryctolagus cuniculus, Equus caballus]; no activity with 3-phosphoglycerate, phosphocreatine, DL-3-glycerophosphate, fructose 1,6-diphosphate, glucose 6-phosphate, fructose 6-phosphate, phosphoenolpyruvate, ATP, ADP, AMP, cyclic-AMP, 6-phosphogluconate phosphoserine [Homo sapiens]; acts specifically by splitting off the carboxyl phosphate bond [Gallus gallus, Homo sapiens, Sus scrofa, Saccharomyces cerevisiae, Bos taurus, Oryctolagus cuniculus, Equus caballus]; no activity with phosphoenolpyruvate and phosvitin [Equus caballus]; p-nitrobenzoyl phosphate + H2O -> p-nitrobenzoate + phosphate [Homo sapiens, Equus caballus]; p-nitrophenyl phosphate + H2O -> p-nitrophenol + phosphate (erythrocyte enzyme, not a substrate) [Homo sapiens]; p-nitrophenyl phosphate + H2O -> p-nitrophenol + phosphate (muscle enzyme, very low activity at pH 5.3, no activity at pH 10.4) [Equus caballus]; phosphocreatine + H2O -> ? (muscle enzyme, very low activity) [Equus caballus]
Metals and ions: KCl (brain enzyme, 15 mM: activation, substrate: Tris salt of acetyl phosphate) [Bos taurus]; MgCl2 [Homo sapiens]; MgCl2 (brain enzyme, 5 mM: activation, substrate: Tris salt of acetyl phosphate) [Bos taurus]
Inhibitors (-): 2,3-diphosphoglycerate [Bos taurus, Homo sapiens]; 2,3-diphosphoglycerate (heart enzyme, 2 mM: 12% inhibition, substrate: 1,3-diphosphoglycerate) [Sus scrofa]; 3-phosphoglycerate [Bos taurus]; 3-phosphoglycerate (heart enzyme, 5 mM: 8% inhibition, substrate: 1,3-diphosphoglycerate) [Sus scrofa]; ATP (noncompetitive inhibition, Ki: 0.57 mM) [Equus caballus]; ATP (erythrocyte enzyme, competitive inhibition, Ki: 4.4 mM) [Homo sapiens]; ATP (heart enzyme, 5 mM: 11% inhibition, substrate: 1,3-diphosphoglycerate) [Sus scrofa]; benzyl phosphate (moderate competitive inhibition, Ki: 11 mM) [Equus caballus]; Carbamoyl phosphate (erythrocyte enzyme, competitive inhibition, Ki: 6.9 mM) [Homo sapiens]; fructose 1,6-diphosphate (noncompetitive inhibition, Ki: 3.2 mM) [Equus caballus]; iodoacetate (brain enzyme, 4 mM: no inhibition) [Bos taurus]; iodoacetate (heart enzyme, 10 mM: very low, less than 5%, inhibition) [Sus scrofa]; methyl phosphate (moderate competitive inhibition, Ki: 3.5 mM) [Equus caballus]; brain enzyme, no inhibition by 0.04 mM HgCl2 and 4 mM iodoacetate [Bos taurus]; no inhibition by adenosine monophosphate, phosphoethanolamine and alpha-glycerophosphate [Equus caballus]; heart enzyme, no inhibition by 2.0 mM HgCl2 [Sus scrofa]; Orotic acid (liver enzyme, noncompetitive inhibition) [Equus caballus]; p-chloromercuribenzoate (heart enzyme, 1 mM: very low, less than 5%, inhibition) [Sus scrofa]; phosphate [Bos taurus]; phosphate (phosphate: high competitive inhibition, mechanism of inhibition) [Equus caballus]; phosphate (eryhrocyte enzyme, competitive inhibition, Ki: 3.4 mM) [Homo sapiens]; phosphate (heart enzyme, 5 mM: 37% inhibition, substrate: 1,3-diphosphoglycerate; heart enzyme, competitive inhibition) [Sus scrofa]; Phosphorylated compounds [Equus caballus]; pyridoxal 5'-phosphate (muscle enzyme, pH-dependent competitive, reversible inhibition, Ki: 0.32 mM) [Equus caballus]; sulfate (Si, heart enzyme, competitive inhibition) [Sus scrofa]; Urea (8 M: 100% inhibition) [Bos taurus, Homo sapiens]
Ki: 3.2 mM for fructose 1,6-diphosphate (noncompetitive inhibition) [Equus caballus]; 3.5 mM for methyl phosphate (moderate competitive inhibition) [Equus caballus]; 6.9 mM for Carbamoyl phosphate (erythrocyte enzyme, competitive inhibition) [Homo sapiens]; 11 mM for benzyl phosphate (moderate competitive inhibition) [Equus caballus]
KM: 0.12 mM for 1,3-diphosphoglycerate (erythrocyte enzyme) [Homo sapiens]; 1.6 mM for 1,3-diphosphoglycerate (muscle) [Equus caballus]
Specific activity: 12 µmol/min/mg (erythrocyte) [Homo sapiens]; 600 µmol/min/mg (heart) [Sus scrofa]; 1250 µmol/min/mg (brain) [Bos taurus]; 2800 µmol/min/mg (liver) [Equus caballus]; 3000 µmol/min/mg (muscle) [Equus caballus]
Source tissue: brain [Gallus gallus, Homo sapiens, Sus scrofa, Bos taurus, Equus caballus]; erythrocyte [Gallus gallus, Homo sapiens, Bos taurus]; heart [Gallus gallus, Homo sapiens, Sus scrofa, Bos taurus, Equus caballus]; liver [Gallus gallus, Homo sapiens, Equus caballus]; muscle [Gallus gallus, Homo sapiens, Sus scrofa, Oryctolagus cuniculus, Equus caballus]; muscle (heart muscle) [Bos taurus]
Molecular weight: 8300 Da (liver, gel filtration) [Equus caballus]; 9400 Da (muscle, low speed sedimentation equilibrium, Archibald method, and gel filtration) [Equus caballus]; 11100 Da (heart, gel filtration) [Sus scrofa]; 12000 Da [Gallus gallus]; 12000 Da (brain, gel filtration) [Bos taurus]
pH optimum: muscle, pI: 11.4 [Homo sapiens, Equus caballus]; heart, pI: 7.25-7.3 [Sus scrofa]; erythrocyte enzyme is a basic protein [Homo sapiens]; 5 [Gallus gallus, Sus scrofa]; 5 (erythrocyte enzyme, substrate: acetyl phosphate) [Homo sapiens]; 5.3 (assay at) [Gallus gallus, Homo sapiens, Sus scrofa, Saccharomyces cerevisiae, Bos taurus, Oryctolagus cuniculus, Equus caballus]; 5.3 (muscle and liver) [Equus caballus]; 5.4 [Oryctolagus cuniculus]; 5.4 (erythrocyte, assay at) [Homo sapiens]; 5.4-5.6 (heart enzyme, substrate: acetyl phosphate) [Sus scrofa]; 6 (assay at) [Sus scrofa, Bos taurus]; 7.4-7.6 (brain, substrate: acetyl phosphate) [Bos taurus]
Temperature optimum: 25 °C (assay at) [Gallus gallus, Homo sapiens, Sus scrofa, Saccharomyces cerevisiae, Bos taurus, Oryctolagus cuniculus, Equus caballus]; 27 °C (assay at) [Sus scrofa, Bos taurus]; 37 °C (erythrocyte, assay at) [Homo sapiens]
pH stability: brain enzyme is acid stable [Bos taurus]; liver enzyme is acid stable [Equus caballus]; 1.5-2 (heart enzyme, 100% activity retained) [Sus scrofa]; 9 [Oryctolagus cuniculus]; 9 (heart enzyme, 92% activity retained) [Sus scrofa]
Thermal stability: enzyme is thermostable [Bos taurus, Equus caballus]; muscle and brain enzymes: stable at high temperatures [Homo sapiens]; 70 °C (erythrocyte enzyme, 5 min: 40% loss of activity) [Homo sapiens]; 85 °C (heart enzyme, pH 2.0, 5 min, 95% activity retained) [Sus scrofa]
Stability: brain enzyme, unusually stable to prolonged storage, lyophilization and to acid treatment [Bos taurus]; enzyme is very stable [Gallus gallus, Sus scrofa, Bos taurus, Oryctolagus cuniculus, Equus caballus]; liver enzyme, stable to acid treatment [Equus caballus]; muscle enzyme, stable to various denaturating agents [Equus caballus]
Storage: -20°C stable for at least 1 year [Bos taurus]; -20°C, long-time stable [Sus scrofa]; brain enzyme, unusually stable to prolonged storage [Bos taurus]
Purification: brain [Bos taurus]; erythrocyte isoenzyme [Homo sapiens]; heart muscle [Sus scrofa, Bos taurus]; muscle and liver [Equus caballus]; partial [Saccharomyces cerevisiae]; partially from breast muscle [Gallus gallus]

Ramponi, G.; Manao, G.; Camici, G.; White, G.F. Inhibition of horse muscle acylphosphatase by pyridoxal 5'-phosphate (1975), Biochim. Biophys. Acta, 391, 486-493.
Organisms: Equus caballus
Substrates and products: 1,3-diphosphoglycerate + H2O -> 3-phosphoglycerate + phosphate; acylphosphate + H2O -> carboxylate + phosphate (specifically catalyzes the hydrolysis of the carboxyl-phosphate bond of various acylphosphates); benzoyl phosphate + H2O -> benzoate + phosphate; carbamoyl phosphate + H2O -> carbamate + phosphate
Inhibitors (-): muscle enzyme, no inhibition by pyridoxamine 5'-phosphate and pyridoxine 5'-phosphate; phosphate (strong inhibition); pyridoxal 5'-phosphate (at pH 7.6, inhibition is reversed by addition of lysine or dilution; mechanism of inhibition; muscle enzyme, pH-dependent competitive, reversible inhibition, Ki: 0.32 mM; muscle enzyme, pH-dependent inhibition, maximum inhibition at about pH 7.6)
Source tissue: muscle (skeletal muscle)

Satchell, D.P.N.; Spencer, N.; White, G.F. Kinetic studies with muscle acylphosphatase (1972), Biochim. Biophys. Acta, 268, 233-248.
Organisms: Gallus gallus
Reaction and mechanism: an acylphosphate + H2O = a carboxylate + phosphate (reaction mechanism)
Substrates and products: acylphosphate + H2O -> carboxylate + phosphate (specifically catalyzes the hydrolysis of the carboxyl-phosphate bond of various acylphosphates); benzoyl phosphate + H2O -> benzoate + phosphate
Metals and ions: muscle enzyme, no metal ion requirement
Inhibitors (-): Cl-; ClO4-; glucose (glucose buffer, pH 11.2-12.0, progressive inactivation, complete after 1 h); Hg2+ (muscle enzyme, 0.1 mM, 30 min: 30% inhibition); no inhibition by carboxylic acid, acetic acid, acetate, Na+; NaCl; NaClO4; p-chloromercuribenzoate (muscle enzyme, 1 mM: no inhibition); phosphate (phosphate, competitive inhibition); Sodium thioglycollate (muscle enzyme, 0.12 M, 3 h: 30% inhibition)
KM: kinetic data; kinetic studies; kinetic characterization, kinetic data
Source tissue: muscle (breast muscle)
pH optimum: muscle enzyme, pH analyses of reaction; muscle enzyme is very basic protein; 5-6; 5.3 (assay at)
pH range: 3-12
Temperature optimum: 25 °C (assay at)
pH stability: muscle enzyme, unusually stable to acid; 1 (stable in acid solutions up to pH 1); 11.2-12 (progressive inactivation, complete inactivation after 1 h)
Thermal stability: muscle enzyme, unusually thermostable
Stability: muscle enzyme, unusually stable to acid treatment